MNXR198718: 2,5-dichloro-p-quinol monooxygenase

Reaction: FADH2 (MNXM1105762) + H(+) (MNXM1) + 2,5-dichlorohydroquinone (MNXM2915) + O2 (MNXM735438) = 5-Chloro-2-hydroxy-p-benzoquinone (MNXM1363477) + FAD (MNXM1364149) + chloride (MNXM735978) + H2O (WATER)
Mass and charge balanced.
Compounds:
- FADH2 (MNXM1105762; chebi:58307), C27H33N9O15P2, charge -2, SMILES CC1=CC2=C(C=C1C)N(C[C@H](O)[C@H](O)[C@H](O)COP(=O)([O-])OP(=O)([O-])OC[C@H]1O[C@@H](N3C=NC4=C3N=CN=C4N)[C@H](O)[C@@H]1O)C1=C(N2)C(=O)NC(=O)N1
- H(+) (MNXM1; mnx:PROTON), H, charge 1, SMILES [H+]
- 2,5-dichlorohydroquinone (MNXM2915; chebi:27545), C6H4Cl2O2, charge 0, SMILES OC1=CC(Cl)=C(O)C=C1Cl
- O2 (MNXM735438; chebi:15379), O2, charge 0, SMILES O=O
- 5-Chloro-2-hydroxy-p-benzoquinone (MNXM1363477; keggC:C21105), C6H3ClO3, charge 0, SMILES O=C1C=C(Cl)C(=O)C=C1O
- FAD (MNXM1364149; chebi:57692), C27H33N9O15P2, charge 0, SMILES CC1=CC2=C(C=C1C)N(C[C@H](O)[C@H](O)[C@H](O)COP(=O)(O)OP(=O)(O)OC[C@H]1O[C@@H](N3C=NC4=C3N=CN=C4N)[C@H](O)[C@@H]1O)C1=NC(=O)NC(=O)C1=N2
- chloride (MNXM735978; chebi:17996), Cl, charge -1, SMILES [Cl-]
- H2O (WATER; mnx:WATER), H2O, charge 0, SMILES [H]O[H]
EC numbers: 1.14.14; 1.14.14.-

The same reaction in each source database:
- KEGG R05446: 2,5-Dichlorohydroquinone + FADH2 + Oxygen <=> 5-Chloro-2-hydroxy-p-benzoquinone + FAD + H2O + Cl-
- MetaCyc RXN-10135 (2,5-dichloro-p-quinol monooxygenase): 2,5-dichloro-p-quinol + dioxygen + FADH2 => 5-chlorohydroxyquinone + chloride + H2O + FAD + 3 H+
